Izumo4: innate immunity interactions
Curated in InnateDB. Organism: Mus musculus.

Stat4 interacts with Izumo4 (transcriptional regulation; Izumo4 dna). chromatin immunoprecipitation array, CD4-positive helper T cell, PMID 19710469